Beta-ketoadipate pathway in Rhodococcus jostii (strain RHA1)

Class: Aromatic compound metabolism

Sub-pathway: 3-carboxy-cis,cis-muconate from 3,4-dihydroxybenzoate
Step 1 of 1: Protocatechuate 3,4-dioxygenase alpha chain, gene pcaG (RHA1_ro01336), UniProt C0HMM8
  Function: Part of the protocatechuate 3,4-dioxygenase complex that catalyzes the oxidative cleavage of protocatechuate (3,4-dihydroxybenzoate) to 3-carboxy-cis,cis-muconate (PubMed:17142403, PubMed:25558786). Plays an essential role in the utilization of numerous aromatic compounds via the beta-ketoadipate pathway (Probable).
  Evidence for the pathway: curator inference (PMID:17142403, PMID:25558786)
Step 1 of 1: Protocatechuate 3,4-dioxygenase beta chain, gene pcaH (RHA1_ro01335), UniProt C0HMM7, EC 1.13.11.3
  3,4-dihydroxybenzoate + O2 => 3-carboxy-cis,cis-muconate + 2 H(+) [RHEA:10084] PMID:17142403, PMID:25558786
  Cofactors: Fe(3+)
  Evidence for the pathway: curator inference (PMID:17142403, PMID:25558786)

Sub-pathway: 5-oxo-4,5-dihydro-2-furylacetate from 3-carboxy-cis,cis-muconate
Step 1 of 2: 3-carboxy-cis,cis-muconate cycloisomerase, gene pcaB (RHA1_ro01337), UniProt C0HMM6, EC 5.5.1.2
  3-carboxy-cis,cis-muconate + H(+) => 2-(carboxymethyl)-5-oxo-2,5-dihydro-2-furoate [RHEA:23656] PMID:25558786
  Function: Catalyzes an anti cycloisomerization (PubMed:25558786). Required for growth on phthalate (PubMed:17142403).
  Evidence for the pathway: curator inference (PMID:25558786)
Step 2 of 2: Bifunctional 3-oxoadipate enol-lactone hydrolase/4-carboxymuconolactone decarboxylase, gene pcaL (RHA1_ro01338), UniProt C0HMM1, EC 3.1.1.24, 4.1.1.44
  (4,5-dihydro-5-oxofuran-2-yl)-acetate + H2O => 3-oxoadipate + H(+) [RHEA:10184] PMID:25558786
  (R)-2-(carboxymethyl)-5-oxo-2,5-dihydro-2-furoate + H(+) => (4,5-dihydro-5-oxofuran-2-yl)-acetate + CO2 [RHEA:23348] PMID:25558786
  Function: Catalyzes the decarboxylation of 4-carboxymuconolactone to 3-oxoadipate enol-lactone using the C-terminal domain, and further hydrolyzes 3-oxoadipate enol-lactone to 3-oxoadipate using the N-terminal domain (PubMed:25558786). Essential for growth on 4-methoxybenzoate (p-MBA), veratrate and veratraldehyde (PubMed:38380926). Required for growth on phthalate and terephthalate (PubMed:17142403). Also required for growth on vanillin and vanillate (PubMed:22057861).
  Evidence for the pathway: curator inference (PMID:25558786)

Sub-pathway: 5-oxo-4,5-dihydro-2-furylacetate from catechol
Step 1 of 3: Catechol 1,2-dioxygenase, gene catA (RHA1_ro02373), UniProt C0HMM9, EC 1.13.11.1
  catechol + O2 => cis,cis-muconate + 2 H(+) [RHEA:23852] PMID:17142403
  Cofactors: Fe(3+)
  Evidence for the pathway: curator inference (PMID:17142403)

Sub-pathway: 3-oxoadipate from 5-oxo-4,5-dihydro-2-furylacetate
Step 1 of 1: Bifunctional 3-oxoadipate enol-lactone hydrolase/4-carboxymuconolactone decarboxylase, gene pcaL (RHA1_ro01338), UniProt C0HMM1, EC 3.1.1.24, 4.1.1.44
  (4,5-dihydro-5-oxofuran-2-yl)-acetate + H2O => 3-oxoadipate + H(+) [RHEA:10184] PMID:25558786
  (R)-2-(carboxymethyl)-5-oxo-2,5-dihydro-2-furoate + H(+) => (4,5-dihydro-5-oxofuran-2-yl)-acetate + CO2 [RHEA:23348] PMID:25558786
  Evidence for the pathway: curator inference (PMID:25558786)
